GDP-L-galactose phosphorylase
KEGG ortholog K14190
Symbol: VTC2_5
EC: 2.7.7.69

Reactions catalysed
  GDP-L-galactose + D-Mannose 1-phosphate <=> beta-L-Galactose 1-phosphate + GDP-mannose (R07678)

Pathways
  Ascorbate and aldarate metabolism (map00053)
  Metabolic pathways (map01100)
  Biosynthesis of secondary metabolites (map01110)
  Biosynthesis of cofactors (map01240)

Modules
  Ascorbate biosynthesis, plants, fructose-6P => ascorbate (M00114)

Functional classification
  Enzymes > 2. Transferases > 2.7  Transferring phosphorus-containing groups > 2.7.7  Nucleotidyltransferases > 2.7.7.69  GDP-L-galactose/GDP-D-glucose: hexose 1-phosphate guanylyltransferase

Genes in model organisms
  Arabidopsis thaliana (thale cress): VTC2, VTC5
  Oryza sativa japonica (Japanese rice): 4325042, 4351698, 4352773

References
  Linster CL et al. Arabidopsis VTC2 Encodes a GDP-L-Galactose Phosphorylase, the Last Unknown Enzyme in the Smirnoff-Wheeler Pathway to Ascorbic Acid in Plants. J Biol Chem 282:18879-85 (2007) PMID:17462988
